Left side:
- N-ethylmaleimide: CHEBI:44485; formula C6H7NO2, charge 0; SMILES CCN1C(=O)C=CC1=O
- NADH [NADH(2−)]: CHEBI:57945; formula C21H27N7O14P2, charge -2; SMILES NC(=O)C1=CN([C@@H]2O[C@H](COP(=O)([O-])OP(=O)([O-])OC[C@H]3O[C@@H](n4cnc5c(N)ncnc54)[C@H](O)[C@@H]3O)[C@@H](O)[C@H]2O)C=CC1
- H(+) [hydron]: CHEBI:15378; formula H, charge 1; SMILES [H+]
Right side:
- N-ethylsuccinimide: CHEBI:44348; formula C6H9NO2, charge 0; SMILES CCN1C(=O)CCC1=O
- NAD(+) [NAD(1−)]: CHEBI:57540; formula C21H26N7O14P2, charge -1; SMILES NC(=O)c1ccc[n+]([C@@H]2O[C@H](COP(=O)([O-])OP(=O)([O-])OC[C@H]3O[C@@H](n4cnc5c(N)ncnc54)[C@H](O)[C@@H]3O)[C@@H](O)[C@H]2O)c1
Reaction SMILES (left to right): CCN1C(=O)C=CC1=O.NC(=O)C1=CN([C@@H]2O[C@H](COP(=O)([O-])OP(=O)([O-])OC[C@H]3O[C@@H](N4C=NC5=C4N=CN=C5N)[C@H](O)[C@@H]3O)[C@@H](O)[C@H]2O)C=CC1.[H+]>>CCN1C(=O)CCC1=O.NC(=O)C1=CC=C[N+]([C@@H]2O[C@H](COP(=O)([O-])OP(=O)([O-])OC[C@H]3O[C@@H](N4C=NC5=C4N=CN=C5N)[C@H](O)[C@@H]3O)[C@@H](O)[C@H]2O)=C1
Status: approved, chemically balanced.

Literature: PMID:9210251

These participants make up RHEA:35527: N-ethylmaleimide + NADH + H(+) = N-ethylsuccinimide + NAD(+)
Comment: Reaction catalyzed by N-ethylmaleimide (NEM) reductase.
